ID

Organism: Homo sapiens
Source: NetPath (Pathway Commons 12)

Steps (the source gives no order):

Step 1. Binding
Participants: PSMD4, ID1
PMID: 9235903

Step 2. Transport
Reaction: SMAD3:ATF3 [cytoplasm] → ATF3:SMAD3 [Nucleus]
Where:
  SMAD3:ATF3 = complex of SMAD3, ATF3
  ATF3:SMAD3 = complex of ATF3, SMAD3
PMID: 12718878

Step 3. Binding
Participants: HES1, ID4
PMID: 11756408

Step 4. Binding
Participants: ID3, HES1
PMID: 11756408

Step 5. Binding
Participants: ID1, ETS2
PMID: 11234019

Step 6. Binding
Participants: ID1, MYF6
PMID: 9242638

Step 7. Binding
Participants: ID2, MYF6
PMID: 9242638

Step 8. Binding
Participants: ID2, IFI16
PMID: 11940648

Step 9. Binding
Participants: ID1, IFI16
PMID: 11940648

Step 10. Binding
Participants: HES1, ID2
PMID: 11756408

Step 11. Binding
Participants: ID3, MYF6
PMID: 9242638

Step 12. Binding
Participants: HES1, ID1
PMID: 11756408

Step 13. Binding
Participants: TCF7L2, ID4
PMID: 11756408

Step 14. Binding
Participants: ATF3, SMAD3
PMID: 12718878

Step 15. Binding
Participants: ID3, MYF5
PMID: 9242638

Step 16. Binding
Participants: TCF7L2, ID2
PMID: 11756408

Step 17. Binding
Participants: MYF5, ID1
PMID: 9242638

Step 18. Binding
Participants: ID4, OLIG2
PMID: 15280210

Step 19. Binding
Participants: ID2, OLIG2
PMID: 15280210

Step 20. Binding
Participants: ID4, OLIG1
PMID: 15280210

Step 21. Binding
Participants: TCF3, PSMD4
PMID: 9235903

Step 22. Binding
Participants: PSMD4, MYOD1
PMID: 9235903

Step 23. Binding
Participants: ID3, SREBF1
PMID: 18796641, 10585876

Step 24. Binding
Participants: ID2, SREBF1
PMID: 18796641, 10585876

Step 25. Binding
Participants: FHL2, ID2
PMID: 19417068

Step 26. Binding
Participants: ID2, MYF5
PMID: 9242638

Step 27. Binding
Participants: ID4, MYOD1
PMID: 11756408

Step 28. Binding
Participants: TCF7L2, ID1
PMID: 11756408

Step 29. Binding
Participants: TCF3, ID1
PMID: 1922066, 15138269

Step 30. Binding
Participants: ID2, PAX8
PMID: 11134340, 18437010

Step 31. Binding
Participants: ID2, PAX2
PMID: 11134340

Step 32. Binding
Participants: ID2, PAX5
PMID: 18197815, 11134340

Step 33. Binding
Participants: ID3, ELK4
PMID: 10022839

Step 34. Binding
Participants: ID1, ELK4
PMID: 11058077, 10022839

Step 35. Binding
Participants: ID3, MYOD1
PMID: 9242638, 10022839, 11756408

Step 36. Binding
Participants: ID3, IFI16
PMID: 11940648

Step 37. Binding
Participants: ID3, ELK1
PMID: 11134340, 10022839

Step 38. Binding
Participants: ID1, ELK1
PMID: 11134340, 10022839

Step 39. Binding
Participants: ID2, ELK3
PMID: 10022839

Step 40. Binding
Participants: ID2, ELK1
PMID: 10022839

Step 41. Binding
Participants: ID3, TCF7L2
PMID: 11756408

Step 42. Binding
Participants: ID3, SMURF2
PMID: 21933340

Step 43. Binding
Participants: ID2, MYOD1
PMID: 1922066, 10022839

Step 44. Binding
Participants: ID1, SMURF2
PMID: 21933340

Step 45. Binding
Participants: ID1, TCF12
PMID: 9242638

Step 46. Binding
Participants: ID2, TCF3
PMID: 19417068, 1922066

Step 47. Binding
Participants: ID2, ELK4
PMID: 11134340

Step 48. Binding
Participants: ID1, MYOD1
PMID: 1922066, 10022839

Step 49. Binding
Participants: ID2, RBL2
PMID: 11034201, 8649364

Step 50. Binding
Participants: RBL1, ID2
PMID: 11034201, 8649364

Step 51. Binding
Participants: ID2, RB1
PMID: 11034201, 7926730, 8649364

Step 52. Binding
Participants: ID3, PAX5
PMID: 12054881, 11134340

Step 53. Binding
Participants: ID3, TCF12
PMID: 9242638

Step 54. Binding
Participants: ID2, TCF12
PMID: 9242638

Step 55. Binding
Participants: TCF4, ID1
PMID: 20231428

Step 56. Binding
Participants: MYOG, ID3
PMID: 9242638

Step 57. Binding
Participants: ID2, MYOG
PMID: 9242638

Step 58. Binding
Participants: MYOG, ID1
PMID: 9242638

Step 59. Binding
Participants: ID2, OLIG1
PMID: 15280210

Step 60. Phosphorylation
Reaction: MAP2K1 → MAP2K1 {phosphorylated}

Step 61. Phosphorylation
Reaction: MAPK3 → MAPK3 {phosphorylated}

Step 62. Phosphorylation
Reaction: MAPK1 → MAPK1 {phosphorylated}

Step 63. Phosphorylation
Reaction: RB1 → RB1 {phosphorylated}

Step 64. Phosphorylation
Reaction: MAP2K2 → MAP2K2 {phosphorylated}

Step 65. Phosphorylation
Reaction: RAF1 → RAF1 {phosphorylated}

Step 66. Ubiquitination
Reaction: ID3 → ID3 {ubiquitinated lysine}
Catalyst: SMURF2
PMID: 21933340

Step 67. Phosphorylation
Reaction: ID2 → ID2 {O-phospho-L-serine at 5}
Catalyst: CDK2
PMID: 11706002, 9029153

Step 68. Phosphorylation
Reaction: ID3 → ID3 {O-phospho-L-serine at 5}
Catalyst: CDK2
PMID: 9372912, 15321928

Step 69. Ubiquitination
Reaction: ID1 → ID1 {ubiquitinated lysine}
Catalyst: SMURF2
PMID: 21933340

Genes (38): ATF3, CDK2, ELK1, ELK3, ELK4, ETS2, FHL2, HES1, ID1, ID2, ID3, ID4, IFI16, MAP2K1, MAP2K2, MAPK1, MAPK3, MYF5, MYF6, MYOD1, MYOG, OLIG1, OLIG2, PAX2, PAX5, PAX8, PSMD4, RAF1, RB1, RBL1, RBL2, SMAD3, SMURF2, SREBF1, TCF12, TCF3, TCF4, TCF7L2